AURKAP1 (Homo sapiens): relations recorded in Comparative Toxicogenomics Database

AURKAP1 is affected by sodium arsenite [PMID 29301061].